Flavonoid antioxidants possess several distinct of cellular neuroprotection
Neuroprotection through flavonoid: Enhancement of the glyoxalase pathway. Joel R. Frandsen, et al. Redox Biol. 2018 Apr;14:465-473. PMC5680520, F3

Flavonoid antioxidants possess several distinct of cellular neuroprotection. Flavonoids reduced the amount of inflammation and oxidative stress in the cellular environment through multiple means. Flavonoid compounds directly scavenge free radicals and ROS, increase intracellular concentration of GSH and antioxidant molecules, modulate NF-κB signaling pathways to reduce apoptosis, and reduce glutamate mediated Ca+2 intracellular influx. These actions of flavonoids directly enhance the glyoxalase pathway.

Candidate Homo sapiens genes, from OCR of the figure and alias matching: GABPA, NFE2L2, NFKB1, SLC7A2, GIT2, TRPV5
